Curated chemical-gene interactions, Comparative Toxicogenomics Database
Organism: Cyprinus carpio

Interactions in context:
- [Silicon co-treated with the compound] results in increased expression of CAT protein (PMID 26079203)
- [Silicon co-treated with the compound] results in increased expression of GSR protein (PMID 26079203)
- [Silicon co-treated with the compound] results in increased expression of HSP70L mRNA (PMID 26079203)
- [Silicon co-treated with the compound] results in increased expression of HSP70L protein (PMID 26079203)
- [Silicon co-treated with the compound] results in increased expression of HSP90AB1 mRNA (PMID 26079203)
- [Silicon co-treated with the compound] results in increased expression of HSP90AB1 protein (PMID 26079203)
- [Silicon co-treated with the compound] results in increased expression of HSPD1 mRNA (PMID 26079203)
- [Silicon co-treated with the compound] affects the activity of MMP2 protein (PMID 26079203)
- [Silicon co-treated with the compound] affects the expression of MMP2 mRNA (PMID 26079203)
- [Silicon co-treated with the compound] results in increased activity of MMP9 protein (PMID 26079203)
- [Silicon co-treated with the compound] results in increased expression of MMP9 mRNA (PMID 26079203)
- [Silicon co-treated with the compound] results in increased expression of PTGS2A protein (PMID 26079203)

Effects on cell and tissue processes:
- [Silicon co-treated with the compound] affects glutathione metabolic process, in Liver (PMID 26079203)
- [[Silicon co-treated with the compound] affects glutathione metabolic process] which results in decreased abundance of Glutathione, in Liver (PMID 26079203)
- [Silicon co-treated with the compound] results in increased lipid oxidation, in Liver (PMID 26079203)
- [Silicon co-treated with the compound] results in increased positive regulation of cellular response to oxidative stress, in Liver (PMID 26079203)
- [Silicon co-treated with the compound] results in increased positive regulation of glutathione peroxidase activity, in Liver (PMID 26079203)
- [Silicon co-treated with the compound] results in increased positive regulation of superoxide dismutase activity, in Liver (PMID 26079203)
- [Silicon co-treated with the compound] results in increased protein oxidation, in Liver (PMID 26079203)

Compound: Silicon Dioxide (MeSH D012822)
